1,2,3-propanetriol 1,2-dinitrate (cpd24340) in ModelSEED biochemistry

formula C3H6N2O7, charge 0, mass 182.0; SMILES O=[N+]([O-])OC[C@H](CO)O[N+](=O)[O-]; InChIKey GFVHBTOOPNJKLV-VKHMYHEASA-N

Synonyms: 1,2-dinitroglycerol; glycerol-1,2-dinitrate

MetaCyc CPD-144

Formed in:
- NADPH + H+ + Nitroglycerin => NADP + Nitrite + 1,2,3-propanetriol 1,2-dinitrate (rxn20680, EC 1.7.3.-)
- H+ + Nitroglycerin + NADH-P-OR-NOP <=> Nitrite + 1,2,3-propanetriol 1,2-dinitrate + NAD-P-OR-NOP (rxn45631)
Consumed in:
- NADPH + 3 H+ + 2 1,2,3-propanetriol 1,2-dinitrate => NADP + 2 Nitrite + 2-mononitroglycerol + 1-mononitroglycerin (rxn20681, EC 1.7.3.-)
- H+ + 1,2,3-propanetriol 1,2-dinitrate + NADH-P-OR-NOP <=> Nitrite + 2-mononitroglycerol + NAD-P-OR-NOP (rxn48161)
- H+ + 1,2,3-propanetriol 1,2-dinitrate + NADH-P-OR-NOP <=> Nitrite + 1-mononitroglycerin + NAD-P-OR-NOP (rxn48244)